One subsystem of iJN746, a genome-scale metabolic model of Pseudomonas putida KT2440: 26 reactions and 38 genes.

1. Glutamate-5-semialdehyde dehydrogenase, EC 1.2.1.41
   L-Glutamate 5-phosphate + H+ + NADPH => L-Glutamate 5-semialdehyde + NADP+ + Phosphate  (cytosol)
   Genes: proA

2. L-glutamate 5-semialdehyde dehydratase (spontaneous)
   L-Glutamate 5-semialdehyde <=> 1-Pyrroline-5-carboxylate + H2O + H+  (cytosol)

3. 1-pyrroline-5-carboxylate dehydrogenase, EC 1.5.1.12, 1.2.1.88
   1-Pyrroline-5-carboxylate + 2 H2O + NAD+ => L-Glutamate + H+ + NADH  (cytosol)
   Genes: putA

4. Pyrroline-5-carboxylate reductase, EC 1.5.1.2
   1-Pyrroline-5-carboxylate + 2 H+ + NADPH => NADP+ + L-Proline  (cytosol)
   Genes: proC-2

5. Proline dehydrogenase, EC 1.5.-.-, 1.5.99.8
   FAD + L-Proline => 1-Pyrroline-5-carboxylate + FADH2 + H+  (cytosol)
   Genes: putA

6. Prolyl-tRNA synthetase, EC 6.1.1.15
   ATP + L-Proline + TRNA(Pro) => AMP + Diphosphate + L-Prolyl-tRNA(Pro)  (cytosol)
   Genes: proS

7. Glycine betaine transport via ABC system (periplasm)
   ATP [cytosol] + Glycine betaine [periplasm] + H2O [cytosol] => ADP [cytosol] + Glycine betaine [cytosol] + H+ [cytosol] + Phosphate [cytosol]
   Genes: ((PP_0869 or PP_0871) and PP_0870 and PP_0868) or (PP_0295 and PP_0296 and PP_0294)

8. Ornithine cyclodeaminase, EC 4.3.1.12
   Ornithine => Ammonium + L-Proline  (cytosol)
   Genes: PP_3190 or PP_4431 or PP_3533

9. L-proline transport via ABC system (periplasm)
   ATP [cytosol] + H2O [cytosol] + L-Proline [periplasm] => ADP [cytosol] + H+ [cytosol] + Phosphate [cytosol] + L-Proline [cytosol]
   Genes: ((PP_0871 or PP_0869) and PP_0870 and PP_0868) or (PP_2774 and PP_2775) or (aapM and aapQ and aapJ and aapP) or (PP_0295 and PP_0296 and PP_0294)

10. L-proline reversible transport via proton symport (periplasm)
   H+ [periplasm] + L-Proline [periplasm] => H+ [cytosol] + L-Proline [cytosol]
   Genes: proP or PP_5031

11. Na+/Proline-L symporter (periplasm)
   Sodium [periplasm] + L-Proline [periplasm] => Sodium [cytosol] + L-Proline [cytosol]
   Genes: putP

12. Spermidine synthase, EC 2.5.1.16
   S-Adenosylmethioninamine + Putrescine => 5-Methylthioadenosine + H+ + Spermidine  (cytosol)

13. Arginine succinyltransferase, EC 2.3.1.109
   L-Arginine + Succinyl-CoA => CoA + H+ + N2-Succinyl-L-arginine  (cytosol)
   Genes: aruG and aruF

14. Succinylarginine dihydrolase, EC 3.5.3.23
   2 H2O + 2 H+ + N2-Succinyl-L-arginine => CO2 + 2 Ammonium + N2-Succinyl-L-ornithine  (cytosol)
   Genes: astB

15. Succinylornithine transaminase, EC 2.6.1.81
   2-Oxoglutarate + N2-Succinyl-L-ornithine => L-Glutamate + N2-Succinyl-L-glutamate 5-semialdehyde  (cytosol)
   Genes: argD

16. Succinylglutamic semialdehyde dehydrogenase, EC 1.2.1.71
   H2O + NAD+ + N2-Succinyl-L-glutamate 5-semialdehyde => 2 H+ + NADH + N2-Succinyl-L-glutamate  (cytosol)
   Genes: astD

17. Succinylglutamate desuccinylase, EC 3.5.1.96
   H2O + N2-Succinyl-L-glutamate => L-Glutamate + Succinate  (cytosol)
   Genes: astE

18. Arginine deiminase, EC 3.5.3.6
   L-Arginine + H2O => L-Citrulline + Ammonium  (cytosol)
   Genes: arcA

19. Argininosuccinate synthase, EC 6.3.4.5
   L-Aspartate + ATP + L-Citrulline => AMP + N(omega)-(L-Arginino)succinate + H+ + Diphosphate  (cytosol)
   Genes: argG

20. Argininosuccinate lyase, EC 4.3.2.1
   N(omega)-(L-Arginino)succinate <=> L-Arginine + Fumarate  (cytosol)
   Genes: argH

21. Arginine decarboxylase, EC 4.1.1.19
   L-Arginine + H+ => Agmatine + CO2  (cytosol)
   Genes: speA

22. Arginyl-tRNA synthetase, EC 6.1.1.19
   L-Arginine + ATP + TRNA(Arg) => AMP + L-Arginyl-tRNA(Arg) + Diphosphate  (cytosol)
   Genes: argS

23. L Arginine pyruvate transaminase, EC 2.6.1.84
   L-Arginine + Pyruvate <=> 2-Oxoarginine + L-Alanine  (cytosol)
   Genes: aspC

24. Oxoarginine decarboxylase, EC 4.1.1.75
   2-Oxoarginine + H+ => CO2 + 4-Guanidinobutanal  (cytosol)
   Genes: PP_1394

25. 4 Guanidinobutanoate, EC 1.2.1.54
   4-Guanidinobutanal + H2O + NAD+ => 4 Guanidinobutanoate + 2 H+ + NADH  (cytosol)
   Genes: PP_5278

26. 4-Guanidinobutanoate amidinohydrolase, EC 3.5.3.7
   4 Guanidinobutanoate + H2O => 4-Aminobutanoate + Urea  (cytosol)
   Genes: PP_4523

Subsystem: Arginine and Proline Metabolism